Source: MiMeDB, the Microbial Metabolites Database

## Reactions (main precursor => main product)
TG(14:0/15:0/16:0) => DG(16:0/15:0/0:0); enzyme: Triacylglycerol lipase 4; found in 7 microbes, among them Saccharomyces cerevisiae, Schizosaccharomyces pombe; source RHEA
TG(14:0/15:0/16:1(9Z)) => DG(16:1(9Z)/15:0/0:0); enzyme: Triacylglycerol lipase 4; found in 7 microbes, among them Saccharomyces cerevisiae, Schizosaccharomyces pombe; source RHEA
TG(14:0/15:0/18:0) => DG(18:0/15:0/0:0); enzyme: Triacylglycerol lipase 4; found in 7 microbes, among them Saccharomyces cerevisiae, Schizosaccharomyces pombe; source RHEA
TG(14:0/15:0/20:0) => DG(20:0/15:0/0:0); enzyme: Triacylglycerol lipase 4; found in 7 microbes, among them Saccharomyces cerevisiae, Schizosaccharomyces pombe; source RHEA
TG(14:0/15:0/22:0) => DG(22:0/15:0/0:0); enzyme: Triacylglycerol lipase 4; found in 7 microbes, among them Saccharomyces cerevisiae, Schizosaccharomyces pombe; source RHEA
TG(14:0/15:0/24:0) => DG(24:0/15:0/0:0); enzyme: Triacylglycerol lipase 4; found in 7 microbes, among them Saccharomyces cerevisiae, Schizosaccharomyces pombe; source RHEA
TG(14:0/15:0/25:0) => DG(25:0/15:0/0:0); enzyme: Triacylglycerol lipase 4; found in 7 microbes, among them Saccharomyces cerevisiae, Schizosaccharomyces pombe; source RHEA
TG(14:0/15:0/26:0) => DG(26:0/15:0/0:0); enzyme: Triacylglycerol lipase 4; found in 7 microbes, among them Saccharomyces cerevisiae, Schizosaccharomyces pombe; source RHEA
TG(14:0/15:0/27:0) => DG(27:0/15:0/0:0); enzyme: Triacylglycerol lipase 4; found in 7 microbes, among them Saccharomyces cerevisiae, Schizosaccharomyces pombe; source RHEA
TG(14:0/15:0/28:0) => DG(28:0/15:0/0:0); enzyme: Triacylglycerol lipase 4; found in 7 microbes, among them Saccharomyces cerevisiae, Schizosaccharomyces pombe; source RHEA
TG(14:0/15:1(9Z)/15:1(9Z)) => DG(15:1(9Z)/15:1(9Z)/0:0); enzyme: Triacylglycerol lipase 4; found in 7 microbes, among them Saccharomyces cerevisiae, Schizosaccharomyces pombe; source RHEA
TG(14:0/15:1(9Z)/16:0) => DG(16:0/15:1(9Z)/0:0); enzyme: Triacylglycerol lipase 4; found in 7 microbes, among them Saccharomyces cerevisiae, Schizosaccharomyces pombe; source RHEA
TG(14:0/15:1(9Z)/16:1(9Z)) => DG(16:1(9Z)/15:1(9Z)/0:0); enzyme: Triacylglycerol lipase 4; found in 7 microbes, among them Saccharomyces cerevisiae, Schizosaccharomyces pombe; source RHEA
TG(14:0/16:0/16:0) => 1,2-Diacyl-sn-glycerol (dihexadecanoyl, n-C16:0); enzyme: Triacylglycerol lipase 4; found in 7 microbes, among them Saccharomyces cerevisiae, Schizosaccharomyces pombe; source RHEA
TG(14:0/16:0/16:1(9Z)) => DG(16:1(9Z)/16:0/0:0); enzyme: Triacylglycerol lipase 4; found in 7 microbes, among them Saccharomyces cerevisiae, Schizosaccharomyces pombe; source RHEA
TG(14:0/16:0/18:0) => DG(18:0/16:0/0:0); enzyme: Triacylglycerol lipase 4; found in 7 microbes, among them Saccharomyces cerevisiae, Schizosaccharomyces pombe; source RHEA
TG(14:0/16:0/18:1(9Z)) => DG(18:1(9Z)/16:0/0:0); enzyme: Triacylglycerol lipase 4; found in 7 microbes, among them Saccharomyces cerevisiae, Schizosaccharomyces pombe; source RHEA
TG(14:0/16:0/20:0) => DG(20:0/16:0/0:0); enzyme: Triacylglycerol lipase 4; found in 7 microbes, among them Saccharomyces cerevisiae, Schizosaccharomyces pombe; source RHEA
TG(14:0/16:0/22:0) => DG(22:0/16:0/0:0); enzyme: Triacylglycerol lipase 4; found in 7 microbes, among them Saccharomyces cerevisiae, Schizosaccharomyces pombe; source RHEA
TG(14:0/16:0/24:0) => DG(24:0/16:0/0:0); enzyme: Triacylglycerol lipase 4; found in 7 microbes, among them Saccharomyces cerevisiae, Schizosaccharomyces pombe; source RHEA
TG(14:0/16:0/25:0) => DG(25:0/16:0/0:0); enzyme: Triacylglycerol lipase 4; found in 7 microbes, among them Saccharomyces cerevisiae, Schizosaccharomyces pombe; source RHEA
TG(14:0/16:0/26:0) => DG(26:0/16:0/0:0); enzyme: Triacylglycerol lipase 4; found in 7 microbes, among them Saccharomyces cerevisiae, Schizosaccharomyces pombe; source RHEA
TG(14:0/16:0/27:0) => DG(27:0/16:0/0:0); enzyme: Triacylglycerol lipase 4; found in 7 microbes, among them Saccharomyces cerevisiae, Schizosaccharomyces pombe; source RHEA
TG(14:0/16:1(9Z)/16:1(9Z)) => 1,2-Diacyl-sn-glycerol (dihexadec-9-enoyl, n-C16:1); enzyme: Triacylglycerol lipase 4; found in 7 microbes, among them Saccharomyces cerevisiae, Schizosaccharomyces pombe; source RHEA
TG(14:0/16:1(9Z)/18:1(9Z)) => DG(18:1(9Z)/16:1(9Z)/0:0); enzyme: Triacylglycerol lipase 4; found in 7 microbes, among them Saccharomyces cerevisiae, Schizosaccharomyces pombe; source RHEA
TG(14:0/16:1(9Z)/22:0) => DG(22:0/16:1(9Z)/0:0); enzyme: Triacylglycerol lipase 4; found in 7 microbes, among them Saccharomyces cerevisiae, Schizosaccharomyces pombe; source RHEA
TG(14:0/16:1(9Z)/26:0) => DG(26:0/16:1(9Z)/0:0); enzyme: Triacylglycerol lipase 4; found in 7 microbes, among them Saccharomyces cerevisiae, Schizosaccharomyces pombe; source RHEA
TG(14:0/18:0/18:0) => 1,2-Dioctadecanoyl-sn-glycerol; enzyme: Triacylglycerol lipase 4; found in 7 microbes, among them Saccharomyces cerevisiae, Schizosaccharomyces pombe; source RHEA
TG(14:0/18:0/18:1(9Z)) => DG(18:1(9Z)/18:0/0:0); enzyme: Triacylglycerol lipase 4; found in 7 microbes, among them Saccharomyces cerevisiae, Schizosaccharomyces pombe; source RHEA
TG(14:0/18:0/20:0) => DG(20:0/18:0/0:0); enzyme: Triacylglycerol lipase 4; found in 7 microbes, among them Saccharomyces cerevisiae, Schizosaccharomyces pombe; source RHEA
TG(14:0/18:0/22:0) => DG(22:0/18:0/0:0); enzyme: Triacylglycerol lipase 4; found in 7 microbes, among them Saccharomyces cerevisiae, Schizosaccharomyces pombe; source RHEA
TG(14:0/18:0/24:0) => DG(24:0/18:0/0:0); enzyme: Triacylglycerol lipase 4; found in 7 microbes, among them Saccharomyces cerevisiae, Schizosaccharomyces pombe; source RHEA
TG(14:0/18:0/25:0) => DG(25:0/18:0/0:0); enzyme: Triacylglycerol lipase 4; found in 7 microbes, among them Saccharomyces cerevisiae, Schizosaccharomyces pombe; source RHEA
TG(14:0/18:1(9Z)/20:0) => DG(20:0/18:1(9Z)/0:0); enzyme: Triacylglycerol lipase 4; found in 7 microbes, among them Saccharomyces cerevisiae, Schizosaccharomyces pombe; source RHEA
TG(14:0/18:1(9Z)/22:0) => DG(22:0/18:1(9Z)/0:0); enzyme: Triacylglycerol lipase 4; found in 7 microbes, among them Saccharomyces cerevisiae, Schizosaccharomyces pombe; source RHEA
TG(14:0/20:0/20:0) => DG(20:0/20:0/0:0); enzyme: Triacylglycerol lipase 4; found in 7 microbes; source RHEA
TG(14:0/20:0/22:0) => DG(22:0/20:0/0:0); enzyme: Triacylglycerol lipase 4; found in 7 microbes, among them Saccharomyces cerevisiae, Schizosaccharomyces pombe; source RHEA
TG(14:1(9Z)/14:1(9Z)/14:1(9Z)) => DG(14:1(9Z)/14:1(9Z)/0:0); enzyme: Triacylglycerol lipase 4; found in 7 microbes, among them Saccharomyces cerevisiae, Schizosaccharomyces pombe; source RHEA
TG(14:1(9Z)/14:1(9Z)/15:0) => DG(15:0/14:1(9Z)/0:0); enzyme: Triacylglycerol lipase 4; found in 7 microbes, among them Saccharomyces cerevisiae, Schizosaccharomyces pombe; source RHEA
TG(14:1(9Z)/14:1(9Z)/16:0) => DG(16:0/14:1(9Z)/0:0); enzyme: Triacylglycerol lipase 4; found in 7 microbes, among them Saccharomyces cerevisiae, Schizosaccharomyces pombe; source RHEA
TG(14:1(9Z)/14:1(9Z)/18:0) => DG(18:0/14:1(9Z)/0:0); enzyme: Triacylglycerol lipase 4; found in 7 microbes, among them Saccharomyces cerevisiae, Schizosaccharomyces pombe; source RHEA
TG(14:1(9Z)/15:0/15:0) => DG(15:0/15:0/0:0); enzyme: Triacylglycerol lipase 4; found in 7 microbes, among them Saccharomyces cerevisiae, Schizosaccharomyces pombe; source RHEA
TG(14:1(9Z)/15:0/15:1(9Z)) => DG(15:1(9Z)/15:0/0:0); enzyme: Triacylglycerol lipase 4; found in 7 microbes, among them Saccharomyces cerevisiae, Schizosaccharomyces pombe; source RHEA
TG(14:1(9Z)/15:0/16:0) => DG(16:0/15:0/0:0); enzyme: Triacylglycerol lipase 4; found in 7 microbes, among them Saccharomyces cerevisiae, Schizosaccharomyces pombe; source RHEA
TG(14:1(9Z)/15:0/16:1(9Z)) => DG(16:1(9Z)/15:0/0:0); enzyme: Triacylglycerol lipase 4; found in 7 microbes, among them Saccharomyces cerevisiae, Schizosaccharomyces pombe; source RHEA
TG(14:1(9Z)/15:1(9Z)/16:0) => DG(16:0/15:1(9Z)/0:0); enzyme: Triacylglycerol lipase 4; found in 7 microbes, among them Saccharomyces cerevisiae, Schizosaccharomyces pombe; source RHEA
TG(14:1(9Z)/15:1(9Z)/16:1(9Z)) => DG(16:1(9Z)/15:1(9Z)/0:0); enzyme: Triacylglycerol lipase 4; found in 7 microbes, among them Saccharomyces cerevisiae, Schizosaccharomyces pombe; source RHEA
TG(14:1(9Z)/16:0/16:0) => 1,2-Diacyl-sn-glycerol (dihexadecanoyl, n-C16:0); enzyme: Triacylglycerol lipase 4; found in 7 microbes, among them Saccharomyces cerevisiae, Schizosaccharomyces pombe; source RHEA
TG(14:1(9Z)/16:0/16:1(9Z)) => DG(16:1(9Z)/16:0/0:0); enzyme: Triacylglycerol lipase 4; found in 7 microbes, among them Saccharomyces cerevisiae, Schizosaccharomyces pombe; source RHEA
TG(14:1(9Z)/16:1(9Z)/16:1(9Z)) => DG(16:1(9Z)/16:1(9Z)/0:0); enzyme: Triacylglycerol lipase 4; found in 7 microbes, among them Saccharomyces cerevisiae, Schizosaccharomyces pombe; source RHEA
TG(14:1(9Z)/16:1(9Z)/18:1(9Z)) => DG(18:1(9Z)/16:1(9Z)/0:0); enzyme: Triacylglycerol lipase 4; found in 7 microbes, among them Saccharomyces cerevisiae, Schizosaccharomyces pombe; source RHEA
TG(14:1(9Z)/16:1(9Z)/22:0) => DG(22:0/16:1(9Z)/0:0); enzyme: Triacylglycerol lipase 4; found in 7 microbes, among them Saccharomyces cerevisiae, Schizosaccharomyces pombe; source RHEA
TG(15:0/15:0/15:0) => DG(15:0/15:0/0:0); enzyme: Triacylglycerol lipase 4; found in 7 microbes, among them Saccharomyces cerevisiae, Schizosaccharomyces pombe; source RHEA
TG(15:0/15:0/15:1(9Z)) => DG(15:1(9Z)/15:0/0:0); enzyme: Triacylglycerol lipase 4; found in 7 microbes, among them Saccharomyces cerevisiae, Schizosaccharomyces pombe; source RHEA
TG(15:0/15:0/16:0) => DG(16:0/15:0/0:0); enzyme: Triacylglycerol lipase 4; found in 7 microbes, among them Saccharomyces cerevisiae, Schizosaccharomyces pombe; source RHEA
TG(15:0/15:0/16:1(9Z)) => DG(16:1(9Z)/15:0/0:0); enzyme: Triacylglycerol lipase 4; found in 7 microbes, among them Saccharomyces cerevisiae, Schizosaccharomyces pombe; source RHEA
TG(15:0/15:0/18:0) => DG(18:0/15:0/0:0); enzyme: Triacylglycerol lipase 4; found in 7 microbes, among them Saccharomyces cerevisiae, Schizosaccharomyces pombe; source RHEA
TG(15:0/15:0/20:0) => DG(20:0/15:0/0:0); enzyme: Triacylglycerol lipase 4; found in 7 microbes, among them Saccharomyces cerevisiae, Schizosaccharomyces pombe; source RHEA
TG(15:0/15:0/22:0) => DG(22:0/15:0/0:0); enzyme: Triacylglycerol lipase 4; found in 7 microbes, among them Saccharomyces cerevisiae, Schizosaccharomyces pombe; source RHEA
TG(15:0/15:0/24:0) => DG(24:0/15:0/0:0); enzyme: Triacylglycerol lipase 4; found in 7 microbes, among them Saccharomyces cerevisiae, Schizosaccharomyces pombe; source RHEA
TG(15:0/15:0/25:0) => DG(25:0/15:0/0:0); enzyme: Triacylglycerol lipase 4; found in 7 microbes, among them Saccharomyces cerevisiae, Schizosaccharomyces pombe; source RHEA
TG(15:0/15:0/26:0) => DG(26:0/15:0/0:0); enzyme: Triacylglycerol lipase 4; found in 7 microbes, among them Saccharomyces cerevisiae, Schizosaccharomyces pombe; source RHEA
TG(15:0/15:0/27:0) => DG(27:0/15:0/0:0); enzyme: Triacylglycerol lipase 4; found in 7 microbes, among them Saccharomyces cerevisiae, Schizosaccharomyces pombe; source RHEA
TG(15:0/15:1(9Z)/15:1(9Z)) => DG(15:1(9Z)/15:1(9Z)/0:0); enzyme: Triacylglycerol lipase 4; found in 7 microbes, among them Saccharomyces cerevisiae, Schizosaccharomyces pombe; source RHEA
TG(15:0/15:1(9Z)/16:0) => DG(16:0/15:1(9Z)/0:0); enzyme: Triacylglycerol lipase 4; found in 7 microbes, among them Saccharomyces cerevisiae, Schizosaccharomyces pombe; source RHEA
TG(15:0/15:1(9Z)/16:1(9Z)) => DG(16:1(9Z)/15:1(9Z)/0:0); enzyme: Triacylglycerol lipase 4; found in 7 microbes, among them Saccharomyces cerevisiae, Schizosaccharomyces pombe; source RHEA
TG(15:0/16:0/16:0) => 1,2-Diacyl-sn-glycerol (dihexadecanoyl, n-C16:0); enzyme: Triacylglycerol lipase 4; found in 7 microbes, among them Saccharomyces cerevisiae, Schizosaccharomyces pombe; source RHEA
TG(15:0/16:0/18:0) => DG(18:0/16:0/0:0); enzyme: Triacylglycerol lipase 4; found in 7 microbes, among them Saccharomyces cerevisiae, Schizosaccharomyces pombe; source RHEA
TG(15:0/16:0/20:0) => DG(20:0/16:0/0:0); enzyme: Triacylglycerol lipase 4; found in 7 microbes, among them Saccharomyces cerevisiae, Schizosaccharomyces pombe; source RHEA
TG(15:0/16:0/22:0) => DG(22:0/16:0/0:0); enzyme: Triacylglycerol lipase 4; found in 7 microbes, among them Saccharomyces cerevisiae, Schizosaccharomyces pombe; source RHEA
TG(15:0/16:0/24:0) => DG(24:0/16:0/0:0); enzyme: Triacylglycerol lipase 4; found in 7 microbes, among them Saccharomyces cerevisiae, Schizosaccharomyces pombe; source RHEA
TG(15:0/16:0/25:0) => DG(25:0/16:0/0:0); enzyme: Triacylglycerol lipase 4; found in 7 microbes, among them Saccharomyces cerevisiae, Schizosaccharomyces pombe; source RHEA
TG(15:0/16:0/26:0) => DG(26:0/16:0/0:0); enzyme: Triacylglycerol lipase 4; found in 7 microbes, among them Saccharomyces cerevisiae, Schizosaccharomyces pombe; source RHEA
TG(15:0/18:0/18:0) => 1,2-Dioctadecanoyl-sn-glycerol; enzyme: Triacylglycerol lipase 4; found in 7 microbes, among them Saccharomyces cerevisiae, Schizosaccharomyces pombe; source RHEA
TG(15:0/18:0/20:0) => DG(20:0/18:0/0:0); enzyme: Triacylglycerol lipase 4; found in 7 microbes, among them Saccharomyces cerevisiae, Schizosaccharomyces pombe; source RHEA
TG(15:0/18:0/22:0) => DG(22:0/18:0/0:0); enzyme: Triacylglycerol lipase 4; found in 7 microbes, among them Saccharomyces cerevisiae, Schizosaccharomyces pombe; source RHEA
TG(15:0/18:0/24:0) => DG(24:0/18:0/0:0); enzyme: Triacylglycerol lipase 4; found in 7 microbes, among them Saccharomyces cerevisiae, Schizosaccharomyces pombe; source RHEA
TG(15:0/20:0/20:0) => DG(20:0/20:0/0:0); enzyme: Triacylglycerol lipase 4; found in 7 microbes, among them Saccharomyces cerevisiae, Schizosaccharomyces pombe; source RHEA
TG(15:0/20:0/22:0) => DG(22:0/20:0/0:0); enzyme: Triacylglycerol lipase 4; found in 7 microbes, among them Saccharomyces cerevisiae, Schizosaccharomyces pombe; source RHEA
TG(15:1(9Z)/15:1(9Z)/15:1(9Z)) => (9Z)-pentadec-9-enoic acid; enzyme: Triacylglycerol lipase 4; found in 7 microbes, among them Saccharomyces cerevisiae, Schizosaccharomyces pombe; source RHEA

Reaction type: Lipid (ester bond) hydrolysis; Reduction